Ligand: FPR1
Organism: Homo sapiens
Protein name: N-formyl peptide receptor 1

Receptors in cell-cell communication lists:
ANXA1 (Annexin A1): listed by Baccin 2019 (via LIANA), HPMR (via LIANA), OmniPath ligrecextra; most lists have ligand and receptor the other way round; PMID 10882119, 16189514